4-(benzo(b)thiophen-2-yl)-3-bromo-5-hydroxydihydrofuran-2(3H)-one
Mus musculus, Comparative Toxicogenomics Database, MeSH C569291

Interactions in context:
- [Selenium deficiency co-treated with 4-(benzo(b)thiophen-2-yl)-3-bromo-5-hydroxydihydrofuran-2(3H)-one co-treated with Lipopolysaccharides] results in increased expression of HPGDS mRNA (PMID 21669866)
- [Selenium deficiency co-treated with 4-(benzo(b)thiophen-2-yl)-3-bromo-5-hydroxydihydrofuran-2(3H)-one co-treated with Lipopolysaccharides] results in increased expression of HPGDS protein (PMID 21669866)
